# CbcV (cbcV, PA5376)

Organism: Pseudomonas aeruginosa PAO1
Location: Cytoplasmic Membrane
General function: choline transport, glycine betaine catabolic process, amino-acid betaine transport, choline catabolic process, glycine betaine transport, choline catabolic process, glycine betaine transport, carnitine transmembrane transport
Specific function: ATP binding, ATPase activity, choline transmembrane transporter activity, glycine betaine-transporting ATPase activity, quaternary-ammonium-compound-transporting ATPase activity, carnitine transmembrane transporter activity, amine transmembrane transporter activity, choline-transporting ATPase activity, sulfate transmembrane-transporting ATPase activity, sulfur compound transmembrane transporter activity

## Gene Ontology
Component: ATP-binding cassette (ABC) transporter complex
Function: ATP binding; ATPase activity; choline transmembrane transporter activity; glycine betaine-transporting ATPase activity; quaternary-ammonium-compound-transporting ATPase activity; carnitine transmembrane transporter activity; amine transmembrane transporter activity; choline-transporting ATPase activity; sulfate transmembrane-transporting ATPase activity; sulfur compound transmembrane transporter activity
Process: choline transport; glycine betaine catabolic process; amino-acid betaine transport; choline catabolic process; glycine betaine transport; choline catabolic process; glycine betaine transport; carnitine transmembrane transport